bcsEFG
Escherichia coli K-12 MG1655, RegulonDB 14.5

Location: 3696458-3699893, forward strand
Promoter sequences: the transcription start is the capital letter

Genes in order:
1. bcsE (b3536): c-di-GMP-binding protein BcsE
2. bcsF (b3537): putative cellulose biosynthesis protein BcsF
3. bcsG (b3538): cellulose phosphoethanolamine transferase

Transcription units:
- bcsE, bcsF, bcsG, from promoter bcsEp1 (sigma70), start -15 from bcsE, sequence gataagttttaatttcaatggtaggtttatttcttagctttcgctagtaaactgataatcAgacaaaatggtgacatgagg. Weak evidence.
